MOB3A: innate immunity interactions
Curated in InnateDB. Organism: Homo sapiens.

- APP interacts with MOB3A (physical association). protein array, PMID 21832049